Organisms with evidence: Vibrio cholerae O1
Source: MetaCyc
The source copy stores no step order; order and directions below are inferred from shared metabolites.

Reactions in order:
1. S-adenosyl-L-methionine + decanoyl-CoA => 3-aminotridec-2-en-4-one + coenzyme A + S-methyl-5'-thioadenosine + CO2 (EC 2.3.1.-)
   enzyme: 3-aminotridec-2-en-4-one synthase [Vibrio cholerae], encoded by cqsA (VC_A0523); cofactors: pyridoxal 5'-phosphate
2. 3-aminotridec-2-en-4-one + H2O => tridecane-3,4-dione + ammonium (EC 3.5.99.-; spontaneous)
3. tridecane-3,4-dione + NADPH + H+ => CAI-1 + NADP+ (EC 1.1.1.-)
   enzyme: CAI-1 synthase [Vibrio cholerae], encoded by VC_1059 (Q9KT46)

Genes (2): cqsA, VC_1059

This is the pathway autoinducer CAI-1 biosynthesis

Identifier: PWY-7621
Synonyms: cholerae autoinducer-1 biosynthesis
Pathway class: Autoinducer Biosynthesis
Expected taxonomic range: Vibrio cholerae
